MNXR202170: reaction in the MetaNetX namespace

Reaction: UDP-N-acetyl-alpha-D-galactosamine (MNXM1100890) [side 1] + UDP-alpha-D-glucuronate (MNXM1104890) [side 2] = UDP-N-acetyl-alpha-D-galactosamine (MNXM1100890) [side 2] + UDP-alpha-D-glucuronate (MNXM1104890) [side 1]
Mass and charge balanced. Transport between compartments.
Compounds:
- UDP-N-acetyl-alpha-D-galactosamine (MNXM1100890; chebi:67138), C17H25N3O17P2, charge -2, SMILES CC(=O)N[C@H]1[C@@H](OP(=O)([O-])OP(=O)([O-])OC[C@H]2O[C@@H](N3C=CC(=O)NC3=O)[C@H](O)[C@@H]2O)O[C@H](CO)[C@H](O)[C@@H]1O
- UDP-alpha-D-glucuronate (MNXM1104890; chebi:58052), C15H19N2O18P2, charge -3, SMILES O=C1C=CN([C@@H]2O[C@H](COP(=O)([O-])OP(=O)([O-])O[C@H]3O[C@H](C(=O)[O-])[C@@H](O)[C@H](O)[C@H]3O)[C@@H](O)[C@H]2O)C(=O)N1

The same reaction in each source database:
- Rhea 74835: UDP-N-acetyl-alpha-D-galactosamine(in) + UDP-alpha-D-glucuronate(out) = UDP-N-acetyl-alpha-D-galactosamine(out) + UDP-alpha-D-glucuronate(in)
